Organism: Pseudomonas aeruginosa PAO1
Source: PAMDB

Proteins
vanillate O-demethylase oxidoreductase (vanB, PA4905)

Metabolites
oxygen; protocatechuate; formaldehyde; NAD+; H2O; vanillin; vanillate; NADH; H+

Pathway: vanillin and vanillate degradation II (PWY-7098)